Simplified representation of exponential and post-exponential phase-dependent utilization of serine, glucose and glycerol by L
The Life Cycle of L. pneumophila: Cellular Differentiation Is Linked to Virulence and Metabolism. Giulia Oliva, et al. Front Cell Infect Microbiol. 2018;8:3. PMC5780407, F2

Simplified representation of exponential and post-exponential phase-dependent utilization of serine, glucose and glycerol by L. pneumophila. In vitro isotopologue labeling experiments using 13C-serine, 13C-glucose and 13C-glycerol revealed a bipartite metabolism in which serine (in red) is mainly used during the exponential phase of growth and enters primarily the TCA cycle, whereas glucose (in blue) and glycerol (in green) are shuffled into anabolic processes during the post-exponential growth phase of L. pneumophila. Relative carbon fluxes are depicted by the thickness of the arrows. For more detail, see the text. ED, Entner–Doudoroff pathway; PPP, pentose phosphate pathway; EMP, Embden-Meyerhof-Parnas pathway (glycolysis); TCA, tricarboxylic acid cycle (adapted from Eisenreich and Heuner, ).
